Glycerol degradation via glycerol kinase pathway in Shigella boydii serotype 18 (strain CDC 3083-94 / BS512)

Class: Polyol metabolism

Sub-pathway: sn-glycerol 3-phosphate from glycerol
Step 1 of 1: Glycerol kinase, gene glpK (SbBS512_E4408), UniProt B2TWC2, EC 2.7.1.30
  glycerol + ATP = sn-glycerol 3-phosphate + ADP + H(+) [RHEA:21644]
  Regulation: Activity of this regulatory enzyme is affected by several metabolites. Allosterically and non-competitively inhibited by fructose 1,6-bisphosphate (FBP) and unphosphorylated phosphocarrier protein EIIA-Glc (III-Glc), an integral component of the bacterial phosphotransferase (PTS) system.
  Function: Key enzyme in the regulation of glycerol uptake and metabolism. Catalyzes the phosphorylation of glycerol to yield sn-glycerol 3-phosphate.
  Evidence for the pathway: by sequence model

Sub-pathway: glycerone phosphate from sn-glycerol 3-phosphate (anaerobic route)
Step 1 of 1: Anaerobic glycerol-3-phosphate dehydrogenase subunit B, gene glpB (SbBS512_E2624), UniProt B2TW33, EC 1.1.5.3
  a quinone + sn-glycerol 3-phosphate = dihydroxyacetone phosphate + a quinol [RHEA:18977]
  Cofactors: FMN
  Function: Conversion of glycerol 3-phosphate to dihydroxyacetone. Uses fumarate or nitrate as electron acceptor.
  Evidence for the pathway: by sequence model
